Amino Acid Metabolism in an organism that the file does not name
Subsystem of OptFlux repository model iCY1106, a genome-scale metabolic model of an organism that the file does not name. It holds 3 reactions and 3 genes.

reaction | equation | compartment | EC | gene rule | PMID
ethanol degradation IV | ethanol + hydrogen peroxide => 2 H2O + acetaldehyde | cytoplasm | 1.11.1.6 | MA-153-662 | -
ethanol degradation IV | hydrogen peroxide + ethanol => 2 H2O + acetaldehyde | mitochondrion | 1.11.1.6 | MA-067-63 | -
ethanol degradation IV | hydrogen peroxide + ethanol => 2 H2O + acetaldehyde | peroxisome | 1.11.1.6 | (MA-067-63) or (MA-153-498) | -

Genes: MA-153-662, MA-067-63, MA-153-498